SH3GL1 (SH3-domain GRB2-like 1)
Signalling relations curated in SPIKE. Organism: Homo sapiens.

- Interacts with: AXIN1 (IP) [PMID 16169070]; DPPA4 (IP) [PMID 16169070]; SH3KBP1 (IP) [PMID 11894095, 16189514]; PDCD6IP (IP) [PMID 16189514]; ARHGAP8 [PMID 15944398]; SH2D4A (IP) [PMID 16189514]; DAB2IP (Y2H) [PMID 17350572]; SH3GL1 (Y2H) [PMID 16115810, 16189514]; SH3GL1 (Y2H) [PMID 16115810, 16189514]; SH3GL2 (Y2H) [PMID 16115810, 17145710]; SH3GL3 (IP) [PMID 16115810, 16169070, 16713569]